# PCDHGA5
Organism: Homo sapiens
Protein name: Protocadherin gamma-A5

Ligands in cell-cell communication lists:
PCDHGA5 (Protocadherin gamma-A5): listed by CellChatDB v2, ConnectomeDB2025; PCDH signalling; cell-cell contact; inferred from the human pair; PMID 35253643, 32694982, 25171406
PCDHA10 (Protocadherin alpha-10): listed by NicheNet v2
PCDHA2 (Protocadherin alpha-2): listed by NicheNet v2